Possible Homo sapiens genes, matched automatically to the figure's text: S100A1, IFNG, JAK1, JAK2, STAT1, STAT2

Caption: A schematic representation of OV transgenic signaling pathways. The interaction of OV transgenes is the theoretical basis for antitumor immune activation. We draw a schematic diagram of the most classical genes mentioned in this review and their correlation with each immune cell. GM-CSF could activate M1-like macrophage polarization, CD8+ T-cell reinvigoration, and upregulate IL-12R on DCs. S100 calcium-binding protein A1 (S100A1) is a key upstream regulator of the GM-CSF axis. IL12 and IL15 are important antitumor immune cytokines, which activate TH1 cells, NK cells, and CD8+ T cells, and they play an antitumor immune killing role through the IFNγ signaling pathway. PD-1 and CTLA4 are also commonly used transgenes that enhance the synergistic effect of OV in combination with ICI agents
Paper: Recombinant Oncolytic Viruses: Hexagonal Warriors in the Field of Solid Tumor Immunotherapy. Cong Zhang, et al. Curr Issues Mol Biol. 2025 Nov;47(11). PMC12650910, F2
Pathway figure: OV transgenic signaling pathways
